Cellulose degradation in Pyricularia oryzae (strain 70-15 / ATCC MYA-4617 / FGSC 8958) (Rice blast fungus) (Magnaporthe oryzae)

Class: Glycan metabolism

Member: Beta-glucosidase cel3A, gene cel3A, UniProt G4NI45, EC 3.2.1.21
  Hydrolysis of terminal, non-reducing beta-D-glucosyl residues with release of beta-D-glucose. PMID:21626020
  Location: Secreted
  Evidence for the pathway: experimental (PMID:21626020)
Member: Beta-glucosidase cel3A, gene cel3B, UniProt G4N7Z0, EC 3.2.1.21
  Hydrolysis of terminal, non-reducing beta-D-glucosyl residues with release of beta-D-glucose. PMID:21626020
  Location: Secreted
  Function: Beta-glucosidases are one of a number of cellulolytic enzymes involved in the degradation of cellulosic biomass. Catalyzes the last step releasing glucose from the inhibitory cellobiose. Shows higher activities on cellobiose and cellotriose but lower activities on laminarioligosaccharides and polymers.
  Evidence for the pathway: experimental (PMID:21626020)
